Pathway: UMP biosynthesis via de novo pathway
Organism: Acinetobacter baumannii (strain ACICU)

Class: Pyrimidine metabolism

Sub-pathway: (S)-dihydroorotate from bicarbonate
Step 2 of 3: Aspartate carbamoyltransferase catalytic subunit, gene pyrB (ACICU_01170), UniProt B2HWY0, EC 2.1.3.2
  carbamoyl phosphate + L-aspartate = N-carbamoyl-L-aspartate + phosphate + H(+) [RHEA:20013]
  Function: Catalyzes the condensation of carbamoyl phosphate and aspartate to form carbamoyl aspartate and inorganic phosphate, the committed step in the de novo pyrimidine nucleotide biosynthesis pathway.
  Evidence for the pathway: by sequence model
Step 3 of 3: Dihydroorotase, gene pyrC (ACICU_01103), UniProt B2HWF6, EC 3.5.2.3
  (S)-dihydroorotate + H2O = N-carbamoyl-L-aspartate + H(+) [RHEA:24296]
  Cofactors: Zn(2+)
  Function: Catalyzes the reversible cyclization of carbamoyl aspartate to dihydroorotate.
  Evidence for the pathway: by sequence model

Sub-pathway: orotate from (S)-dihydroorotate (quinone route)
Step 1 of 1: Dihydroorotate dehydrogenase (quinone), gene pyrD (ACICU_02454), UniProt B2HUT6, EC 1.3.5.2
  (S)-dihydroorotate + a quinone = orotate + a quinol [RHEA:30187]
  Cofactors: FMN
  Location: Cell membrane; Peripheral membrane protein
  Evidence for the pathway: by sequence model

Sub-pathway: UMP from orotate
Step 1 of 2: Orotate phosphoribosyltransferase, gene pyrE (ACICU_03538), UniProt B2I1J9, EC 2.4.2.10
  orotidine 5'-phosphate + diphosphate = orotate + 5-phospho-alpha-D-ribose 1-diphosphate [RHEA:10380]
  Cofactors: Mg(2+)
  Evidence for the pathway: by sequence model
Step 2 of 2: Orotidine 5'-phosphate decarboxylase, gene pyrF (ACICU_01622), UniProt B2HZE8, EC 4.1.1.23
  orotidine 5'-phosphate + H(+) = UMP + CO2 [RHEA:11596]
  Evidence for the pathway: by sequence model
